# Phlorisovalerophenone
KEGG compound C07350
Also called: 3-Methyl-1-(2,4,6-trihydroxyphenyl)butan-1-one

[Properties]
  Formula: C11H14O4
  Exact mass: 210.0892
  Mol weight: 210.23

[Reactions]
  3-Methylbutanoyl-CoA + 3 Malonyl-CoA <=> 4 CoA + 3 CO2 + Phlorisovalerophenone (R05331, EC 2.3.1.156)

[Cross-references]
  PubChem: 9557
  ChEBI: 15951
  J-GLOBAL: J477.910J
